InlA-mediated entry of Listeria monocytogenes into host cells

Organism: Homo sapiens
Source: Reactome R-HSA-8876493; GO: symbiont entry into host cell (GO:0046718)

Parent pathway: Listeria monocytogenes entry into host cells

The pathogenic bacteria Listeria monocytogenes can enter host cells through endocytosis triggered by binding of the bacterial cell wall protein internalin (InlA) to the E-cadherin (CDH1) complex at the host cell plasma membrane (Mengaud et al. 1996, Lecuit et al. 1999). Binding of InlA to CDH1, similar to CDH1 engagement during normal cell-to-cell adhesion, triggers activation of the SRC protein tyrosine kinase and phosphorylation of CDH1 and CDH1-bound beta-catenin (CTNNB1) (Fujita et al. 2002, McLachlan et al. 2007, Sousa et al. 2007, Bonazzi et al. 2008). Integrins likely contribute to CDH1-triggered SRC activation, and ERKs (MAPK1 and MAPK3), ROCKs and MLCK may also be involved (Avizienyte et al. 2002, Avizienyte et al. 2004, Martinez-Rico et al. 2010). FAK1 (PTK2), a SRC-regulated protein tyrosine kinase, may contribute to SRC-mediated regulation of CDH1 (Avizienyte et al. 2002).
Phosphorylation of CDH1 and CTNNB1 by SRC creates docking sites for a CBL-like ubiquitin protein ligase Hakai (CBLL1). CBLL1 ubiquitinates SRC-phosphorylated CDH1 and CTNNB1 upon InlA binding, as well as in the context of CDH1-mediated cell-to-cell adhesion, thus triggering CDH1 endocytosis (Fujita et al. 2002, Bonazzi et al. 2008, Mukherjee et al. 2012).
CBLL1 may also undergo SRC-mediated phosphorylation and subsequent autoubiquitination (Fujita et al. 2002).
Both clathrin-mediated and caveolin-mediated endocytosis are implicated in the InlA-mediated entry of Listeria monocytogenes to host cells (Veiga et al. 2007). SRC-mediated phosphorylation of cortactin and the ARP2/3 complex involved in actin polymerization is implicated in CDH1 endocytosis and Listeria monocytogenes internalization (Sousa et al. 2007, Ren et al. 2009).
PMID: 20144995, 19457864, 10406800, 12134161, 17627624, 18005755, 15075377, 11836526, 18624796, 8601315, 17553930, 22252131

Steps in order:

Step 1: InlA binds CDH1
Internalin (InlA), a cell wall protein of Listeria monocytogenes, binds to the E-cadherin (CDH1) complex at the plasma membrane of the host cell, triggering bacterial entry (Mengaud et al. 1996). The first extracellular domain (EC1) of CDH1 is involved in InlA binding, with proline residue P16 being critical for the interaction (Lecuit et al. 1999).
Equation: CDH1:CTNNB1:CTNND1 [plasma membrane] + InlA [peptidoglycan-based cell wall] => InlA:CDH1:CTNNB1:CTNND1 [plasma membrane]
Where:
  CDH1:CTNNB1:CTNND1 = complex of CTNNB1, CTNND1, CDH1(155-882):Ca2+ dimer
  CDH1(155-882):Ca2+ dimer = complex of 10 Ca2+, 2 CDH1(155-882)
  InlA:CDH1:CTNNB1:CTNND1 = complex of CDH1:CTNNB1:CTNND1, InlA
PMID: 10406800, 8601315
Next: step 2

Step 2: SRC autophosphorylation is positively regulated by InlA-bound CDH1
SRC activation involves autophosphorylation at tyrosine residue Y419 (Brown and Cooper 1996). Binding of the Listeria monocytogenes cell wall protein InlA to E-cadherin (CDH1) triggers SRC autophosphorylation at Y419 through an unknown mechanism (Sousa et al. 2007). CDH1 engagement (adhesion) at cell-cell contacts is also known to induce SRC autophosphorylation (Fujita et al. 2002, McLachlan et al. 2007) and may involve integrins (Avizienyte et al. 2002, Martinez-Rico et al. 2010), but the process has not been fully elucidated.
Equation: MyrG-SRC [plasma membrane] + ATP [cytosol] => ADP [cytosol] + MyrG-p-Y419-SRC [plasma membrane]
Enzyme or catalyst: MyrG-SRC [plasma membrane], protein tyrosine kinase activity (EC 2.7.10.2)
Activators (+): InlA:CDH1:CTNNB1:CTNND1 [plasma membrane]
Where:
  MyrG-SRC: with N-myristoylglycine at 2
  MyrG-p-Y419-SRC: with N-myristoylglycine at 2, O4'-phospho-L-tyrosine at 419
PMID: 20144995, 12134161, 17627624, 8672527, 11836526, 17553930
Next: step 3

Step 3: SRC phosphorylates InlA-bound CDH1 and CTNNB1
SRC-mediated phosphorylation of E-cadherin (CDH1) is needed for InlA-mediated entry of Listeria monocytogenes into host cells (Bonazzi et al. 2008). At cell adhesion sites, SRC is known to phosphorylate CDH1 at tyrosine residues Y753 and Y754 and CDH1-bound beta-catenin (CTNNB1) at an unknown tyrosine residue. SRC-phosphorylated tyrosines of CDH1 and CTNNB1 serve as docking sites for the E3 ubiquitin ligase Hakai (CBLL1) (Fujita et al. 2002, Mukherjee et al. 2012).
Equation: InlA:CDH1:CTNNB1:CTNND1 [plasma membrane] + 5 ATP [cytosol] => 5 ADP [cytosol] + InlA:p-Y753,Y754-CDH1:p-Y-CTNNB1:CTNND1 [plasma membrane]
Enzyme or catalyst: MyrG-p-Y419-SRC [plasma membrane], protein tyrosine kinase activity (active unit: MyrG-p-Y419-SRC) (EC 2.7.10.2)
Where:
  InlA:p-Y753,Y754-CDH1:p-Y-CTNNB1:CTNND1 = complex of CTNND1, p-Y753,Y754-CDH1(155-882):Ca2+ dimer, InlA, p-Y-CTNNB1
  p-Y753,Y754-CDH1(155-882):Ca2+ dimer = complex of 10 Ca2+, 2 p-Y753,Y754-CDH1(155-882)
  p-Y753,Y754-CDH1(155-882): with O4'-phospho-L-tyrosine at 753, O4'-phospho-L-tyrosine at 754
  p-Y-CTNNB1: with O4'-phospho-L-tyrosine
PMID: 18624796, 11836526, 22252131
Next: step 4

Step 4: CBLL1 binds SRC-phosphorylated CDH1 complex
CBL-like E3 ubiquitin ligase Hakai (CBLL1) binds to SRC-phosphorylated E-cadherin (CDH1) complex bound to Listeria monocytogenes cell wall protein InlA (Bonazzi et al. 2008). SRC-mediated phosphorylation of CDH1 complex on tyrosine residues Y753 and Y754 of CDH1 and an unknown tyrosine of beta-catenin (CTNNB1) at cell-cell adhesion sites creates docking sites for CBLL1. CBLL1 functions as zinc (Zn2+) coordinated homodimer. While CBLL1 interacts simultaneously with CDH1 and CTNNB1, CTNND1 (p120 catenin) is displaced by CBLL1 binding (Fujita et al. 2002, Mukherjee et al. 2012).
Equation: CBLL1 dimer:Zn2+ [cytosol] + InlA:p-Y753,Y754-CDH1:p-Y-CTNNB1:CTNND1 [plasma membrane] => InlA:p-Y753,Y754-CDH1:p-Y-CTNNB1:CBLL1 dimer:Zn2+ [plasma membrane] + CTNND1 [plasma membrane]
Where:
  CBLL1 dimer:Zn2+ = complex of 2 CBLL1, Zn2+
  InlA:p-Y753,Y754-CDH1:p-Y-CTNNB1:CBLL1 dimer:Zn2+ = complex of InlA:p-Y753,Y754-CDH1:p-Y-CTNNB1, CBLL1 dimer:Zn2+
  InlA:p-Y753,Y754-CDH1:p-Y-CTNNB1 = complex of p-Y753,Y754-CDH1(155-882):Ca2+ dimer, InlA, p-Y-CTNNB1
PMID: 18624796, 11836526, 22252131
Next: step 5

Step 5: CBLL1 ubiqutinates the InlA-bound CDH1 complex
CBL-like E3 ubiquitin ligase Hakai (CBLL1) ubiquitinates the E-cadherin complex engaged by binding of E-cadherin (CDH1) to internalin (InlA), a cell wall protein of Listeria monocytogenes. CBLL1 ubiquitinates both CDH1 and CDH1-bound beta-catenin (CTNNB1), triggering endocytosis of the InlA-bound CDH1 complex and entry of bacteria to host cells. It appears that both clathrin-mediated and caveolin-mediated endocytosis contribute to invasion of host cells by Listeria monocytogenes via the InlA-CDH1 route (Bonazzi et al. 2008).
CBLL1 may undergo SRC-mediated phosphorylation and subsequent auto-ubiquitination (Fujita et al. 2002).
Equation: InlA:p-Y753,Y754-CDH1:p-Y-CTNNB1:CBLL1 dimer:Zn2+ [plasma membrane] + 3 ubiquitin [cytosol] => InlA:Ub-K,p-Y753,Y754-CDH1:Ub-K,p-Y-CTNNB1:CBLL1 dimer:Zn2+ [plasma membrane]
Enzyme or catalyst: InlA:p-Y753,Y754-CDH1:p-Y-CTNNB1:CBLL1 dimer:Zn2+ [plasma membrane], ubiquitin protein ligase activity (active unit: CBLL1 dimer:Zn2+) (EC 2.3.2.-)
Where:
  ubiquitin = any of RPS27A(1-76), UBA52(1-76), UBB(1-76), UBB(77-152), UBB(153-228), UBC(1-76), UBC(77-152), UBC(153-228), UBC(229-304), UBC(305-380), UBC(381-456), UBC(457-532), UBC(533-608), UBC(609-684)
  InlA:Ub-K,p-Y753,Y754-CDH1:Ub-K,p-Y-CTNNB1:CBLL1 dimer:Zn2+ = complex of CBLL1 dimer:Zn2+, InlA:Ub-K,p-Y753,Y754-CDH1:Ub-K,p-Y-CTNNB1
  InlA:Ub-K,p-Y753,Y754-CDH1:Ub-K,p-Y-CTNNB1 = complex of Ub-K,p-Y-753,Y754-CDH1(155-882):Ca2+ dimer, InlA, ubiquitin, Ub-K,p-Y-CTNNB1
  Ub-K,p-Y-753,Y754-CDH1(155-882):Ca2+ dimer = complex of 10 Ca2+, 2 Ub-K,p-Y753,Y754-CDH1(155-882), 2 ubiquitin
  Ub-K,p-Y753,Y754-CDH1(155-882): with O4'-phospho-L-tyrosine at 753, O4'-phospho-L-tyrosine at 754, ubiquitinylated lysine
  Ub-K,p-Y-CTNNB1: with O4'-phospho-L-tyrosine, ubiquitinylated lysine
PMID: 18624796, 11836526

Genes (9): CBLL1, CDH1, CTNNB1, CTNND1, RPS27A, SRC, UBA52, UBB, UBC
Listeria monocytogenes EGD-e genes: inlA